Pathway figure: Vascular inflammation during tumor cell extravasation and metastasis
Paper: Immunological Regulation of Vascular Inflammation During Cancer Metastasis. Sheri A. C. McDowell, et al. Front Immunol. 2019;10:1984. PMC6712555, F2
Automatic matches of the figure's words to Homo sapiens gene names (unchecked): APBA3, CDH5, ICAM1, CCR2, VEGFA, VCAM1, IL1B, MMP8, MMP9, CCL2, CR2

Caption: Vascular inflammation during tumor cell extravasation and metastasis. (A) Inflammatory macrophages and monocytes induce the expression of ICAM1 and (B) E-selectin via APBA3-HIF1 signaling in endothelial cells. This enhances tumor cell attachment. (C) Tumor cells mimic the endothelium by upregulating VCAM1, which tethers them to β1 integrin-expressing macrophages and enhances metastatic seeding. (D) Similarly, tumor cells can upregulate ICAM1, and tethers to β2-integrin expressing neutrophils. This interaction is mediated by IL8 produced by tumor cells, which promotes neutrophil recruitment. (E) Neutrophil-tumor cell clusters enhance attachment to the endothelium via ICAM1 under flow conditions. (F) Some positive effects of vascular inflammation include enhanced recruitment of tumor-infiltrating lymphocytes (TILs), through upregulation of VCAM1 and ICAM1. This pathway can be negatively regulated, for example via FasL and ETBR, such that blocking these factors can improve TIL delivery to tumors. (G) CCR2+ monocytes are attracted to the metastatic niche in response to CCL2 expressed by tumor cells, where they produce VEGFA to increase vascular permeability. CCL2 can also act directly on the endothelium by dephosphorylating VE-cadherin, disrupting junctional integrity, and increasing tumor cell transmigration. (H) Angiopoietin 2 (Ang2) expression by endothelial cells reduces pericyte coverage and promotes the recruitment of CCR2+ monocytes, which promote permeability. (I) Neutrophils produce proteolytic and inflammatory factors (e.g., ROS, IL1β, MMP8, MMP9) to disrupt endothelial junctions and increase vascular permeability in cancer models.
